Trichosanthes seed (Non-JPS)
KEGG drug D06896
Also called: Trichosanthis semen; Karonin

[Properties]
  Source: Trichosanthes kirilowii, Trichosanthes japonica, Trichosanthes bracteatha
  Component: Oleic acid, Linoleic acid , Linolenic acid, Trichosanic acid, Karounidiol, Protein

[Efficacy]
  Analgesic, Antibacterial, Anti-inflammatory, Antipyretic, Expectorant

[Classification]
  Therapeutic category of drugs in Japan > 5  Crude drugs and Chinese medicine formulations > 51  Crude drugs > 510  Crude drugs > 5100  Crude drugs
  Classification of Japanese OTC drugs > Agents for respiratory organs > 26 Antitussives and expectorants
  Risk category of Japanese OTC drugs > Third-class OTC drugs > Crude drugs > Trichosanthis semen
  Traditional Chinese Medicine in Japan > Crude drugs > Drugs for dampness > Cough suppressants and expectorants
  Crude drugs > Dicot plants: rosids > Cucurbitaceae (cucumber family)
  Drugs listed in the Japanese Pharmacopoeia > Crude drugs (non-JPS)

[Comment]
  Cucurbitaceae (cucumber family) Trichosanthes seed; Standards for non-pharmacopoeial crude drugs
  Major component: Trichosanic acid
  Therapeutic category: 5100
  Product: D06896<JP>

[Cross-references]
  PubChem: 51091238
